Regulator: KLF16 (KLF transcription factor 16)
Species: Homo sapiens
Database: CollecTRI2
Regulator class: DNA-binding transcription factor
Content: signed links from curated resources and from text mining of abstracts (ExTRI2); counts in brackets are statements of an increase or a decrease

Activated targets (10):
- LMNB2 (lamin B2): ExTRI2 (3 up, 0 down); PMID 35387557
- PTEN (phosphatase and tensin homolog): ExTRI2; PMID 33301895
- SMAD6 (SMAD family member 6): ExTRI2 (2 up, 0 down); PMID 36438710
- EPHA5 (EPH receptor A5): ExTRI2 (3 up, 0 down); PMID 27402841, 27825077
- MAGT1 (magnesium transporter 1): ExTRI2; PMID 35796007
- GABPB1 (GA binding protein transcription factor subunit beta 1): ExTRI2; PMID 37640449
- PPARA (peroxisome proliferator activated receptor alpha): ExTRI2; PMID 33257471
- CDK4 (cyclin dependent kinase 4): ExTRI2; PMID 28670390
- ALYREF (Aly/REF export factor): ExTRI2; PMID 37640449
- CRABP2 (cellular retinoic acid binding protein 2): ExTRI2; PMID 35671035

Repressed targets (10):
- PPARG (peroxisome proliferator activated receptor gamma): ExTRI2 (0 up, 3 down); PMID 27611969
- BCL2L15 (BCL2 like 15): ExTRI2 (0 up, 4 down); PMID 32819608
- CYP1A1 (cytochrome P450 family 1 subfamily A member 1): ExTRI2, TFactS, NTNU Curated (0 up, 3 down); PMID 20100814, 12036432
- DRD2 (dopamine receptor D2): ExTRI2, TFactS; PMID 11390978
- TWIST1 (twist family bHLH transcription factor 1): ExTRI2 (1 up, 1 down); PMID 36639679
- TGFBR3 (transforming growth factor beta receptor 3): ExTRI2 (0 up, 4 down); PMID 35173481
- KLF16 (KLF transcription factor 16): NTNU Curated; PMID 18472212
- CDKN1A (cyclin dependent kinase inhibitor 1A): ExTRI2, TRRUST (2 up, 3 down); PMID 16172401, 28670390, 32819608
- TARDBP (TAR DNA binding protein): ExTRI2; PMID 35499322
- PPARD (peroxisome proliferator activated receptor delta): ExTRI2; PMID 34823421

Targets with no sign in the literature, given a positive sign by the database's default rules (6):
- ALOX5 (arachidonate 5-lipoxygenase): ExTRI2; PMID 32096311
- DRD1 (dopamine receptor D1): TFactS
- MEF2C (myocyte enhancer factor 2C): ExTRI2; PMID 32318089
- MFAP5 (microfibril associated protein 5): ExTRI2; PMID 34249424
- MYC (MYC proto-oncogene, bHLH transcription factor): ExTRI2; PMID 32103997
- TFAM (transcription factor A, mitochondrial): ExTRI2; PMID 29374989
